Organism: Corynebacterium glutamicum ATCC 13032
Source: RegPrecise 3
Regulator type: RNA regulatory element
Size: 13 genes in 5 operons
Method: comparative genomics reconstruction; positions are relative to the first gene's start codon

Regulated operons:
Operon thiE-thiO-thiS-thiG-thiF
  Element: ACTTACCCCACGGGT... at -113 (score 62.5)
  thiE (cg2236): Thiamin-phosphate pyrophosphorylase (EC 2.5.1.3)
  thiO (cg2237): Glycine oxidase ThiO (EC 1.4.3.19)
  thiS (cg2238): Sulfur carrier protein ThiS
  thiG (cg2239): Thiazole synthase
  thiF (cg2240): Sulfur carrier protein adenylyltransferase ThiF
Operon thiC
  Element: AGGCAGTCCCCACGG... at -110 (score 55.9)
  thiC (cg1476): Phosphomethylpyrimidine synthase
Operon thiM-thiED-tenA
  Element: AATACTAGGCACGGG... at -102 (score 52.1)
  thiM (cg1655): Hydroxyethylthiazole kinase (EC 2.7.1.50)
  thiED-tenA (cg1654): Thiamin-phosphate pyrophosphorylase (EC 2.5.1.3) / Phosphomethylpyrimidine kinase (EC 2.7.4.7) / Thiaminase II (EC 3.5.99.2)
Operon oarX
  Element: TACTAGTGACACGGG... at -166 (score 63.5)
  oarX (cg0825): 3-ketoacyl-(acyl-carrier-protein) reductase (EC 1.1.1.100)
Operon ykoE-ykoD-ykoC-hmpK
  Element: TTCATAGACACGGGT... at -100 (score 51)
  ykoE (cg1227): Substrate-specific component YkoE of thiamin-regulated ECF transporter for HydroxyMethylPyrimidine
  ykoD (cg1228): Duplicated ATPase component YkoD of energizing module of thiamin-regulated ECF transporter for HydroxyMethylPyrimidine
  ykoC (cg1229): Transmembrane component YkoC of energizing module of thiamin-regulated ECF transporter for HydroxyMethylPyrimidine
  hmpK (cg1230): predicted hydroxymethylpyrimidine kinase

Regulon: TPP regulon
Biological process: Thiamine biosynthesis
Effector: Thiamine pyrophosphate
Regulator family: RF00059
Regulog: TPP - Corynebacteriaceae
